Organism: Mus musculus

Ligands in cell-cell communication lists:
Cdh2 (Cadherin-2): listed by NicheNet v1; predicted
Glu (made or released through Gls+Slc17a6+Slc17a7+Slc17a8): listed by NeuronChatDB; Neurotransmitter
L-Glutamic acid: listed by MEBOCOST; metabolite receptor
Slc17a6+Gls: listed by CellChatDB v2; Glutamate signalling; non-protein signaling; PMID 24155668, 14612154
Slc17a6+Gls2: listed by CellChatDB v2; Glutamate signalling; non-protein signaling; PMID 24155668, 14612154
Slc17a7+Gls: listed by CellChatDB v2; Glutamate signalling; non-protein signaling; PMID 24155668, 14612154
Slc17a7+Gls2: listed by CellChatDB v2; Glutamate signalling; non-protein signaling; PMID 24155668, 14612154
Slc17a8+Gls: listed by CellChatDB v2; Glutamate signalling; non-protein signaling; PMID 24155668, 14612154
Slc17a8+Gls2: listed by CellChatDB v2; Glutamate signalling; non-protein signaling; PMID 24155668, 14612154
Slc1a1+Gls: listed by CellChatDB v2; Glutamate signalling; non-protein signaling; PMID 24155668, 14612154
Slc1a1+Gls2: listed by CellChatDB v2; Glutamate signalling; non-protein signaling; PMID 24155668, 14612154
Slc1a2+Gls: listed by CellChatDB v2; Glutamate signalling; non-protein signaling; PMID 24155668, 14612154
Slc1a2+Gls2: listed by CellChatDB v2; Glutamate signalling; non-protein signaling; PMID 24155668, 14612154
Slc1a3+Gls: listed by CellChatDB v2; Glutamate signalling; non-protein signaling; PMID 24155668, 14612154
Slc1a3+Gls2: listed by CellChatDB v2; Glutamate signalling; non-protein signaling; PMID 24155668, 14612154
Slc1a6+Gls: listed by CellChatDB v2; Glutamate signalling; non-protein signaling; PMID 24155668, 14612154
Slc1a6+Gls2: listed by CellChatDB v2; Glutamate signalling; non-protein signaling; PMID 24155668, 14612154
Slc1a7+Gls: listed by CellChatDB v2; Glutamate signalling; non-protein signaling; PMID 24155668, 14612154
Slc1a7+Gls2: listed by CellChatDB v2; Glutamate signalling; non-protein signaling; PMID 24155668, 14612154

Receptor: Grik1
Protein name: Glutamate receptor ionotropic, kainate 1